L-leucyl-blasticidin S (cpd34298) in ModelSEED biochemistry

formula C23H38N9O6, charge 1, mass 536.61; SMILES CC(C)C[C@H]([NH3+])C(=O)N[C@@H](CCN(C)C(N)=[NH2+])CC(=O)N[C@H]1C=C[C@H](n2ccc(N)nc2=O)O[C@@H]1C(=O)[O-]; InChIKey CMEAFYGYVWZYDO-QERJWTBHSA-O

MetaCyc CPD-17168

Formed in:
- S-Adenosyl-L-methionine + L-leucyl-demethyl-blasticidin S <=> S-Adenosyl-homocysteine + H+ + L-leucyl-blasticidin S (rxn47331)
Consumed in:
- H2O + L-leucyl-blasticidin S <=> L-Leucine + Blasticidin S (rxn45595)